Curated chemical-gene interactions, Comparative Toxicogenomics Database
Organism: Rattus norvegicus

The compound results in increased expression of:
- Sirt3 (PMID 23993977)

Compound: salvianolic acid (MeSH C568740)
